A KEGG module

Reaction steps:
1. L-Glutamate => L-2,4-Diaminobutanoate. L-Glutamate + L-Aspartate 4-semialdehyde <=> 2-Oxoglutarate + L-2,4-Diaminobutanoate (R06977, EC 2.6.1.76); catalysed by diaminobutyrate-2-oxoglutarate transaminase (ectB, dat, K00836).
2. L-2,4-Diaminobutanoate => 1,3-Diaminopropane. L-2,4-Diaminobutanoate <=> 1,3-Diaminopropane + CO2 (R07650, EC 4.1.1.86); catalysed by L-2,4-diaminobutyrate decarboxylase (ddc, K13745).
3. 1,3-Diaminopropane => N4-Hydroxy-1-aminopropane. 1,3-Diaminopropane + NADPH + H+ + Oxygen <=> N4-Hydroxy-1-aminopropane + NADP+ + H2O (R13593).
4. N4-Hydroxy-1-aminopropane => N4-Acetyl-N4-hydroxy-1-aminopropane. N4-Hydroxy-1-aminopropane + Acetyl-CoA <=> N4-Acetyl-N4-hydroxy-1-aminopropane + CoA (R13594).
5. N4-Acetyl-N4-hydroxy-1-aminopropane + Citrate => N1-Citryl-N4-acetyl-N4-hydroxy-1-aminopropane. N4-Acetyl-N4-hydroxy-1-aminopropane + Citrate + ATP <=> N1-Citryl-N4-acetyl-N4-hydroxy-1-aminopropane + Diphosphate + AMP (R13595); catalysed by N1-citryl-N4-acetyl-N4-hydroxy-1-aminopropane synthase (rhbC, K28695).
6. N4-Acetyl-N4-hydroxy-1-aminopropane + N1-Citryl-N4-acetyl-N4-hydroxy-1-aminopropane => Schizokinen. N4-Acetyl-N4-hydroxy-1-aminopropane + N1-Citryl-N4-acetyl-N4-hydroxy-1-aminopropane + ATP <=> Schizokinen + Diphosphate + AMP (R13596, EC 6.3.2.-); catalysed by schizokinen synthase (rhbF, K28696).

Required orthologs, block by block:
1. diaminobutyrate-2-oxoglutarate transaminase (ectB, dat, K00836)
2. L-2,4-diaminobutyrate decarboxylase (ddc, K13745)
3. putrescine/cadaverine/1,3-diaminopropane N-hydroxylase (alcA, pubA, K27501)
4. hydroxy-1-aminopropane acyltransferase (rhbD, K28694)
5. N1-citryl-N4-acetyl-N4-hydroxy-1-aminopropane synthase (rhbC, K28695)
6. schizokinen synthase (rhbF, K28696)

Logical definition:
K00836 K13745 K27501 K28694 K28695 K28696

This module is Schizokinen biosynthesis, glutamate => schizokinen.
KEGG module M01054
Type: Pathway module

Pathways:
  Biosynthesis of various siderophores (map00975)
  Metabolic pathways (map01100)
  Biosynthesis of secondary metabolites (map01110)
